SED1 (SGD:S000002484)
GO-CAM causal activity model. Organism: Saccharomyces cerevisiae S288C.

Annotated activities:
- SED1 acts in fungal-type cell wall organization [mutant phenotype: PMID 9642191]
- SED1 has structural constituent of cell wall [mutant phenotype: PMID 9642191]
Other statements:
- SED1 (located in cell periphery) [high throughput direct assay: PMID 26928762]
- SED1 (located in fungal-type cell wall) [direct assay: PMID 9613572]
- SED1 (located in mitochondrion) [direct assay: PMID 15351639]
- SED1 (located in ribosome) [direct assay: PMID 12627396]